Vezf1 (MGI:MGI:1313291)
GO-CAM causal activity model. Organism: Mus musculus.

Annotated activities:
- Vezf1 acts causally upstream of or within endothelial cell development (occurs in venous system; results in development of blood vessel endothelial cell) [mutant phenotype: PMID 15882861]
- Vezf1 acts causally upstream of or within angiogenesis [mutant phenotype: PMID 15882861]
- Vezf1 acts causally upstream of or within endothelial cell development (occurs in arterial system; results in development of blood vessel endothelial cell) [mutant phenotype: PMID 15882861]
Other statements:
- Vezf1 (located in nucleus) [direct assay: PMID 15882861]